Caption: Schematic representation of the Moco biosynthetic pathway. Metabolic steps involved in Moco biosynthesis, together with the main intermediates are shown. Subcellular localization of each step is shown on the right side. GTP, guanosine triphosphate; cPMP, cyclic pyranopterin monophosphate; MTP, molybdopterin; MTP-AMP, adenylated molybdopterin.
Paper: From the Eukaryotic Molybdenum Cofactor Biosynthesis to the Moonlighting Enzyme mARC. Manuel Tejada-Jimenez, et al. Molecules. 2018 Dec;23(12):3287. PMC6321594, F1
Pathway figure: Schematic representation of the Moco biosynthetic pathway
